Possible Homo sapiens genes, matched automatically to the figure's text: TH, MCM6, MICA, CDA, TUBA1A, EMC4, USP22, MTHFD2, TYMS, DKC1, TIPIN, MRPS5, GALK2, MPI, ANKRD26, MRPS12, PYCARD, KGD4
Possible Mus musculus genes, matched automatically to the figure's text: Sic, Carp1, mic, pr, Th, Dh, cod, ba, Pid2, Mcm6, Cda, Tuba1a, Emc4, Usp22, Mthfd2, Tyms, Dkc1, Tipin, Mrps5, Galk2, Mpi, Ankrd26, Mrps12, Pycard, Kdg4

Caption: Gene-pathway network analysis of the 100 IL-4R responsive genes enriched in the metabolic MMC9 cluster. IL-4R DEGs identified from bulk culture RNA-seq WT, Il4raY709F or Il4ra−/− MMC9 analyses were mapped over 3 different clusters (metabolic, inflammatory and others) and significant enrichment was identified with the Metabolic Cluster. Up arrows indicate upregulated DEGs and down arrows show down regulated DEGs (when compared with WT MMC9). Color code of arrow indicates expression pattern of DEG. Green indicates Il4raY709F DEGs only; Red indicates Il4ra−/− DEGs only; Magenta indicates DEGs upregulated in Il4raY709F and downregulated / no changed in Il4ra−/−. Olive indicates DEGs upregulated in Il4ra−/− and downregulated / no changed in Il4raY709F. Light purple indicates DEGs upregulated in Il4ra−/− and Il4raY709F. Lines indicate connections between genes and DAVID and String enriched pathways.
Paper: IL-4-BATF signaling directly modulates IL-9 producing mucosal mast cell (MMC9) function in experimental food allergy. Sunil Tomar, et al. J Allergy Clin Immunol. ;147(1):280-295. PMC7856198, F5
Pathway figure: Gene identification and pathway Network Analyses of the IL-4R responsive transcripts in the metabolic MMC9 cluster
